Kinetic measurements of one enzymatic reaction
Baliospermum montanum: (S)-hydroxynitrile lyase (EC 4.1.2.47), bmhnl (D1MX73). Source: S-selective hydroxynitrile lyase from a plant Baliospermum montanum: molecular characterization of recombinant enzyme (PMID 21352863).
  forward direction; tissue leaf; rate law Michaelis-Menten; recombinant; pH 4, 25 °C; kcat/Km(3,4-Dichlorobenzaldehyde) 400 M^-1 s^-1, Km(3,4-Dichlorobenzaldehyde) 0.0386 M, kcat 15.7 s^-1, Vmax 0.0005333 mol s^-1 g^-1

Reaction: Cyanide + 3,4-Dichlorobenzaldehyde <-> (2S)-Hydroxy-(3,4-dichlorophenyl)acetonitrile (SABIO-RK)